OR52H1 (olfactory receptor, family 52, subfamily H, member 1)
Signalling relations curated in SPIKE. Organism: Homo sapiens.

Member of: Olfactory receptors-F52 (family)